Organism: Pseudomonas aeruginosa PAO1
Location: Cytoplasmic Membrane
General function: regulation of transcription, DNA-templated, regulation of polysaccharide biosynthetic process

Gene Ontology:
Component: Gram-negative-bacterium-type cell wall
Process: regulation of transcription, DNA-templated; regulation of polysaccharide biosynthetic process

Protein: positive regulator for alginate biosynthesis MucC AlgM (mucC, PA0765)